Complex: Hpa2 acetyltransferase
Organism: Saccharomyces cerevisiae S288C
Complex Portal accession: CPX-2143
Also called: Hpa2 complex
Assembly: Homotetramer

Acetyltransferase which catalyzes the transfer of an acetyl group from acetyl-CoA to an acceptor residue on histones H-3 and H-4 and also on polyamines. May also acetylate certain small basic proteins.

Properties: Two Hpa2 dimers are held together by interaction between the bound acetyl-CoA molecules.

Gene Ontology: Hpa2 acetyltransferase complex (GO:1990331); polyamine acetylation (GO:0032917); H3 histone acetyltransferase activity (GO:0010484); H4 histone acetyltransferase activity (GO:0010485); nucleus (GO:0005634)

Components:
1. acetyl-CoA (CHEBI:15351), 2 copies
2. HPA2 (Histone acetyltransferase HPA2, UniProt Q06592), 4 copies

EC: 2.3.1.48
Rhea reactions: RHEA:45948
PDB structures: 1qsm, 1QSO
Evidence: physical interaction evidence used in manual assertion (ECO:0000353); intact:EBI-1252209